Bmpr1a: innate immunity interactions
Curated in InnateDB. Organism: Mus musculus.

- Bmpr1a interacts with Bmpr2 (physical association). coimmunoprecipitation, smooth muscle cell, aorta, PMID 18725205
- Complex of 3 interactors (physical association). anti tag coimmunoprecipitation, fibroblast, kidney, PMID 9663660
- Complex of 3 interactors (physical association). anti tag coimmunoprecipitation, fibroblast, kidney, PMID 9878061
- XIAP physically interacts with Bmpr1a (physical interaction). anti tag coimmunoprecipitation, fibroblast, kidney, PMID 9878061